EC 3.4.19.9: folate gamma-glutamyl hydrolase

Reaction catalysed:
- (6S)-5,6,7,8-tetrahydrofolyl-(gamma-L-Glu)(n) + (n-1) H2O = (6S)-5,6,7,8-tetrahydrofolate + (n-1) L-glutamate
Other names: carboxypeptidase G; conjugase; folate conjugase; gamma-glutamyl hydrolase; gamma-Glu-X carboxypeptidase; lysosomal gamma-glutamyl carboxypeptidase; pteroyl-poly-alpha-glutamate hydrolase; tetrahydropteroyl-poly-gamma-glutamyl gamma-glutamyl hydrolase
Comments:
- The enzyme, which occurs only in animals and plants, can be either endo- and/or exopeptidase.
- It acts on tetrahydropteroyl polyglutamates and their modified forms, as well as the polyglutamates of the folate breakdown product N-(4-aminobenzoyl)-L-glutamate (pABA-Glu).
- The initial cleavage may release either monoglutamate or poly-gamma-glutamate of two or more residues, depending on the specific enzyme.
- For example, GGH1 from the plant Arabidopsis thaliana cleaves pentaglutamates, mainly to di- and triglutamates, whereas GGH2 from the same organism yields mainly monoglutamates.
- The enzyme is lysosomal (and secreted) in animals and vacuolar in plants.
- Belongs to peptidase family C26.
- Formerly EC 3.4.12.10 and EC 3.4.22.12.
Class: Hydrolases (EC 3.-.-.-) > Acting on peptide bonds (peptidases) (EC 3.4.-.-) > Omega peptidases (EC 3.4.19.-)
Rhea reactions: (6S)-5,6,7,8-tetrahydrofolyl-(gamma-L-Glu)(n) + (n-1) H2O = (6S)-5,6,7,8-tetrahydrofolate + (n-1) L-glutamate (RHEA:56784)

Swiss-Prot proteins (10 in 7 organisms):
- Arabidopsis thaliana (Mouse-ear cress): GGH1 (Q9SYL6), GGH2 (O65355), GGH3 (Q9ZV85)
- Bos taurus (Bovine): GGH (A7YWG4)
- Dictyostelium discoideum (Social amoeba): gghA (Q54LN4), gghB (Q54HL4)
- Glycine max (Soybean) (Glycine hispida): P93164
- Homo sapiens (Human): GGH (Q92820)
- Mus musculus (Mouse): Ggh (Q9Z0L8)
- Rattus norvegicus (Rat): Ggh (Q62867)
